Ltb4r, leukotriene B4 receptor (Rattus norvegicus)

Lipid-related gene in the LIPID MAPS Proteome Database (LMP012670). Gene ID 59264. UniProt Q9R0Q2.

Synonyms: Ltb4r1;
Alternate names: leukotriene B4 receptor 1; BLT1; BLT-1; LTB4-R1; LTB4-R 1;
Map Location: 15p13
Summary: may mediate macrophage recruitment and activation [RGD, Feb 2006]
Function: Receptor for leukotriene B4, a potent chemoattractant involved in inflammation and immune response.
Ptm: Phosphorylated by GRK6 upon leukotriene B4 binding; which promotes desensitization
Similarity: Belongs to the G-protein coupled receptor 1 family
Subcellular Location: Cell membrane; Multi-pass membrane protein.
Tissue Specificity: Exclusively expressed in polymorphonuclear leukocytes
KEGG pathways: Neuroactive ligand-receptor interaction
Reactome pathways: Class A/1 (Rhodopsin-like receptors); Eicosanoid ligand-binding receptors; G alpha (q) signalling events; Gastrin-CREB signalling pathway via PKC and MAPK; GPCR downstream signaling; GPCR ligand binding; Leukotriene receptors; Signaling by GPCR; Signal Transduction
GO function: leukotriene B4 receptor activity (IEA); leukotriene receptor activity (IDA)
GO process: inflammatory response (IEP)
GO component: integral component of membrane (IEA); plasma membrane (IEA)
Domains: G protein-coupled receptor, rhodopsin-like; GPCR, rhodopsin-like, 7TM; Leukotriene B4 receptor; Leukotriene B4 type 1 receptor